fatty acid β-oxidation II (core pathway)

Organism: Mus musculus
Source: MouseCyc (gene list; steps from MetaCyc)

Steps:
1. a 2,3,4-saturated fatty acid + coenzyme A + ATP => a 2,3,4-saturated fatty acyl CoA + diphosphate + AMP (EC 6.2.1; ACYLCOASYN-RXN)
2. a 2,3,4-saturated fatty acyl CoA + dioxygen => a (2E)-2-enoyl-CoA + hydrogen peroxide (EC 1.3.3.6; RXN-11026)
3. a (2E)-2-enoyl-CoA + H2O <=> a 2,3,4-saturated (3S)-3-hydroxyacyl-CoA (EC 4.2.1.17; ENOYL-COA-HYDRAT-RXN)
4. a 2,3,4-saturated (3S)-3-hydroxyacyl-CoA + NAD+ <=> a 2,3,4-saturated 3-oxoacyl-CoA + NADH + H+ (EC 1.1.1.35; OHACYL-COA-DEHYDROG-RXN)
5. a 2,3,4-saturated 3-oxoacyl-CoA + coenzyme A => a 2,3,4-saturated fatty acyl CoA + acetyl-CoA (EC 2.3.1.16; KETOACYLCOATHIOL-RXN)

Genes (26): Acsm5, Acsm4, Acsm3, Acsm2, Acsm1, Acsl3, Slc27a5, Acsbg1, Acsl6, Slc27a6, Acsl5, Acsl4, Slc27a2, Acsbg2, Echs1, Hadha, Hadh, Ehhadh, Hsd17b4, Hsd17b10, Hadhb, Acaa1a, Acaa2, Acox2, Acox1, Acox3

Identifier: PWY-5136
Synonyms: fatty acid β-oxidation II (plant peroxisome); fatty acid β-oxidation II (plants)
Pathway class: Fatty Acid Degradation
Part of: superpathway of glyoxylate cycle and fatty acid degradation
Linked pathways: a (2E)-2-enoyl-CoA -> fatty acid β-oxidation III (unsaturated, odd number); a 2,3,4-saturated (3S)-3-hydroxyacyl-CoA -> fatty acid β-oxidation IV (unsaturated, even number)
Expected taxonomic range: Viridiplantae
Key reactions: acyl-CoA oxidase
References: PMID 15743450, 12366803, 11696182, 17434787, 11755682, 20195903, 17028011, 20558530, 21683154

Summary (from the reference record of this pathway):
The major site for fatty acid β-oxidation in animal cells is the mitochondrion, although partial β-oxidation has also been shown to occur in peroxisomes (see pathway fatty acid β-oxidation VI (peroxisome)) (reviewed in [PMID 20558530, 21683154]). In plant cells, on the other hand, the major sites are the peroxisome and glyoxysome (a specialized peroxisome found only in germinating seeds). The mitochondrion is also active, but is most likely responsible only for degradation of branched-chain fatty acids.

Another major difference lies in the structure of the enzymes. In animal mitochondria, after initial metabolism of long chain acyl-CoAs by membrane-bound enzymes, medium and short chain acyl-CoAs are metabolized in the matrix by separate soluble enzymes. In contrast, plant and animal peroxisomes and plant glyoxysomes contain multifunctional proteins (MFPs) that catalyze multiple steps of the pathway. Plant MFPs appear to have S stereospecificity, whereas the fungal counterparts are R stereospecific (see fatty acid β-oxidation (peroxisome, yeast)). Mammals contain two distinct MFPs, one with S and the other with R stereospecificity (reviewed in [PMID 17434787, 17028011, 20558530, 20195903]).

The main biochemical difference between the animal mitochondrial and bacterial β-oxidation pathway (see fatty acid β-oxidation I) and the plant and animal peroxisomal counterpart lies in the first step, which converts an acyl-CoA to a trans-2-enoyl-CoA. In bacteria or animal mitochondria, this reaction is catalyzed by acyl-CoA dehydrogenase. The electrons removed by the oxidation pass through the respiratory chain to oxygen, generating water as the final product. In plant and animal peroxisomes, this reaction is catalyzed by acyl-CoA oxidase. The electrons pass directly to oxygen and produce hydrogen peroxide, which is immediately cleaved by peroxisomal catalases.

It is still debated whether fatty acids are activated to acyl-CoAs prior to or after their transport into peroxisomes. Two peroxisomal acyl-CoA synthetases have been recently identified and characterized from Arabidopsis thaliana col [PMID 12366803]. Both enzymes are able to activate the full spectrum of fatty acids naturally found in the seed, and both genes are strongly induced during seed germination. These observations suggest that the two peroxisomal enzymes are involved in the fatty acid β-oxidation pathway. Reviewed in [PMID 11755682].
